Pathway figure: Expression profiles of DEGs in pathways related to IAA, GA, and ABA hormones and reactive oxygen species accumulation
Paper: Seed Priming with 2,4-Epibrassionolide Enhances Seed Germination and Heat Tolerance in Rice by Regulating the Antioxidant System and Plant Hormone Signaling Pathways. Jingya Qian, et al. Antioxidants (Basel). 2025 Feb;14(2). PMC11851696, F7
Text mining of the figure suggests these Homo sapiens genes: HT, TF, AN

Caption: Expression profiles of DEGs in pathways related to IAA, GA, and ABA hormones and reactive oxygen species accumulation. (A) Expression profiles of DEGs involved in the IAA pathway under HT and HT+EBR treatments. (B) Expression profiles of DEGs related to the GA pathway under HT and HT+EBR treatments. (C) Expression profiles of DEGs associated with the ABA pathway under HT and HT+EBR treatments. (D) Expression profiles of DEGs connected to the H2O2 signaling pathway in the plant MAPK signaling pathway under HT and HT+EBR treatments. Sample names are displayed at the bottom or top of the color block. Gene symbols are shown on the left or right side of the color block. Changes in expression levels are indicated by color changes: green indicates a decrease in expression level, and red indicates an increase in expression level. All data are means of three biological replicates (n = 3). Means with different letters in each treatment represent significant differences at p ≤ 0.05
